# CDK9 (cyclin dependent kinase 9)

Organism: Homo sapiens
Source: Phospho.ELM

Substrates and sites (1):
- POLR2A (RNA polymerase II subunit A): S1616 GGYTPQSPSYSPTSPSYSPTS; PMID 14662762
